Cysteine synthase A (cysK, PA2709); also called CSase A, O-acetylserine (thiol)-lyase A, OAS-TL A, O-acetylserine sulfhydrylase A, Sulfate starvation-induced protein 5, SSI5

Organism: Pseudomonas aeruginosa PAO1
General function: Involved in cysteine biosynthetic process from serine
Specific function: O(3)-acetyl-L-serine + H(2)S = L-cysteine + acetate

Metabolites
2-Aminoacrylic acid; Acetic acid; Chloride; Hydrogen ion; Hydrogen selenide; Hydrogen sulfide; L-Cysteine; O-Acetylserine; S-Carboxymethyl-L-cysteine; Selenocysteine; Sulfite; Thioglycolate; Thioredoxin; Thiosulfate

Gene Ontology
Function: binding; carbon-oxygen lyase activity; catalytic activity; cofactor binding; cysteine synthase activity; lyase activity; pyridoxal phosphate binding
Process: cellular amino acid and derivative metabolic process; cellular amino acid metabolic process; cellular metabolic process; cysteine biosynthetic process from serine; L-serine metabolic process; metabolic process; serine family amino acid metabolic process